# Nrg1
Organism: Mus musculus
Protein name: Pro-neuregulin-1, membrane-bound isoform

Receptors in cell-cell communication lists:
1. Erbb3 (Receptor tyrosine-protein kinase erbB-3): listed by Baccin 2020, Cain 2020, CellChatDB v2, CellTalkDB, ConnectomeDB2025, Ding 2016, NicheNet v1, Skelly 2018, Yuzwa 2016; NRG signalling; secreted signaling; KEGG: mmu04012; inferred from the human pair; both ligand; curators' verdict: correct; PMID 29636067, 10214951, 10348342, 10995872, 11555649, 22891299, 24036211, 7514177, 7592681, 8702572, 9565587
2. Erbb2 (Receptor tyrosine-protein kinase erbB-2): listed by Baccin 2020, Cain 2020, CellTalkDB, ConnectomeDB2025, Ding 2016, NicheNet v1, Skelly 2018, Yuzwa 2016; inferred from the human pair; secreted ligand; curators' verdict: not expressed; PMID 22427524, 1350381, 7514177
3. Erbb4 (Receptor tyrosine-protein kinase erbB-4): listed by Baccin 2020, Cain 2020, CellChatDB v2, CellTalkDB, ConnectomeDB2025, NicheNet v1, Skelly 2018, Yuzwa 2016; NRG signalling; secreted signaling; KEGG: mmu04012; inferred from the human pair; secreted ligand; curators' verdict: not expressed; PMID 19632177, 16978839, 17432114, 10348342, 10537356, 10995872, 22891299, 8062828, 9565587, 7721889
4. Egfr (Epidermal growth factor receptor): listed by CellTalkDB, NicheNet v1, Yuzwa 2016; predicted; PMID 30327588
5. Gpc1 (Glypican-1): listed by Cain 2020, NicheNet v1, Skelly 2018; predicted
6. Adgrl1 (Adhesion G protein-coupled receptor L1): listed by NicheNet v1; predicted
7. Dlg4 (MAGUK scaffold protein DLG4): listed by NicheNet v1; predicted
8. Erbb2+Erbb3: listed by CellChatDB v2; NRG signalling; secreted signaling; KEGG: mmu04012
9. Erbb2+Erbb4: listed by CellChatDB v2; NRG signalling; secreted signaling; KEGG: mmu04012
10. Extl3 (Exostosin-like 3): listed by NicheNet v1; predicted
11. Itga6 (Integrin alpha-6): listed by ConnectomeDB2025; inferred from the human pair; PMID 20682778
12. Itga6+Itgb4: listed by CellChatDB v2; NRG signalling; secreted signaling; PMID 20682778
13. Itgav (Integrin alpha-V): listed by ConnectomeDB2025; inferred from the human pair; PMID 20682778
14. Itgav+Itgb3: listed by CellChatDB v2; NRG signalling; secreted signaling; PMID 20682778
15. Itgb3 (Integrin beta-3): listed by ConnectomeDB2025; inferred from the human pair; PMID 20682778
16. Itgb4 (Integrin beta-4): listed by ConnectomeDB2025; inferred from the human pair; PMID 20682778
17. Lsr (Lipolysis-stimulated lipoprotein receptor): listed by NicheNet v1; predicted